4-hydroxy-3-methylbut-2-en-1-yl diphosphate synthase (flavodoxin) (gene ISPG, UniProt B9E6U1, HMDBP12238); also called 1-hydroxy-2-methyl-2-(E)-butenyl 4-diphosphate synthase

Organism: Macrococcoides caseolyticum JCSC5402
EC: 1.17.7.3
Specific function: Converts 2C-methyl-D-erythritol 2,4-cyclodiphosphate (ME-2,4cPP) into 1-hydroxy-2-methyl-2-(E)-butenyl 4-diphosphate.
Domains: GcpE (PF04551)

Associated metabolites
2-C-Methyl-D-erythritol

Pathways
Biosynthesis of secondary metabolites (map01110); isopentenyl diphosphate biosynthesis via DXP pathway; Terpenoid backbone biosynthesis (map00900)

Gene Ontology
Biological process: terpenoid biosynthetic process; isopentenyl diphosphate biosynthetic process, methylerythritol 4-phosphate pathway
Molecular function: 4 iron, 4 sulfur cluster binding; iron ion binding; 4-hydroxy-3-methylbut-2-en-1-yl diphosphate synthase activity

References
PMID 19074389